Curated chemical-gene interactions, Comparative Toxicogenomics Database
Organism: Mus musculus

The compound binds to protein:
- Drd2 (PMID 10888308)

Compound: carbetapentane (MeSH C018861)
